BATF3
Organism: Homo sapiens

Complexes listed under this subunit:
Cbf1p/Met4p/Met28p complex: USF1, BATF, BATF2, BATF3 [Compleat; PMID 9171357]
Met4p/Met28p/Met32p complex: SP3, BATF, BATF2, ZBTB8A, SCRT1, BATF3 [Compleat; PMID 9799240]
Met4p/Met28p/Met31p complex: OVOL1, SP3, BATF, BATF2, ZBTB8A, BATF3 [Compleat; PMID 9799240]
bZIP transcription factor complex, BATF3-HLF: HLF, BATF3 [ComplexPortal; PMID 14755292, 23661758, 28186491]
bZIP transcription factor complex, BATF3-DBP: DBP, BATF3 [ComplexPortal; PMID 14755292, 23661758, 28186491]
bZIP transcription factor complex, BATF3-BATF3: BATF3 x2 [ComplexPortal; PMID 14755292, 23661758, 28186491]
bZIP transcription factor complex, BATF-BATF3: BATF, BATF3 [ComplexPortal; PMID 14755292, 23661758, 28186491]
bZIP transcription factor complex, BATF3-MAFG: MAFG, BATF3 [ComplexPortal; PMID 14755292, 23661758, 28186491]
bZIP transcription factor complex, BATF3-MAFF: BATF3, MAFF [ComplexPortal; PMID 14755292, 23661758, 28186491]
bZIP transcription factor complex, BATF3-CEBPE: CEBPE, BATF3 [ComplexPortal; PMID 14755292, 23661758, 28186491]
bZIP transcription factor complex, BATF3-CEBPG: CEBPG, BATF3 [ComplexPortal; PMID 14755292, 23661758, 28186491]
bZIP transcription factor complex, BACH2-BATF3: BACH2, BATF3 [ComplexPortal; PMID 14755292, 23661758, 28186491]
bZIP transcription factor complex, BATF3-DDIT3: DDIT3, BATF3 [ComplexPortal; PMID 14755292, 23661758, 28186491]
bZIP transcription factor complex, ATF3-BATF3: ATF3, BATF3 [ComplexPortal; PMID 32922364, 14755292, 23661758, 28186491]
bZIP transcription factor complex, BATF3-JUNB: JUNB, BATF3 [ComplexPortal; PMID 28659618, 14755292, 23661758, 28186491]
bZIP transcription factor complex, BATF3-CEBPD: CEBPD, BATF3 [ComplexPortal; PMID 20102225, 14755292, 23661758, 28186491]
bZIP transcription factor complex, BATF3-CEBPB: CEBPB, BATF3 [ComplexPortal; PMID 20102225, 14755292, 23661758, 28186491]
bZIP transcription factor complex, BATF3-CREB3: CREB3, BATF3 [ComplexPortal; PMID 20102225, 14755292, 23661758, 28186491]